Organism: Homo sapiens
Source: miRTarBase
Content: experimentally tested microRNA to target interactions; genes are those of the organism named

Weak evidence from HITS-CLIP, PMID 19536157 (2):
ABI2, SCAND3

Weak evidence from HITS-CLIP, PMID 23313552 (7):
- GEMIN4 (gem nuclear organelle associated protein 4)
- SIT1 (signaling threshold regulating transmembrane adaptor 1)
- DENR (density regulated re-initiation and release factor)
- ZMIZ1 (zinc finger MIZ-type containing 1)
- SLC27A1 (solute carrier family 27 member 1)
- PARP2 (poly(ADP-ribose) polymerase 2)
- PDGFRA (platelet derived growth factor receptor alpha)

Weak evidence from HITS-CLIP, PMID 23706177 (1):
EIF4A3

Weak evidence from HITS-CLIP, PMID 23824327 (15):
CRTAP, ARHGAP18, ING1, CCDC149, PKHD1, STK4, LONRF2, GPC4, AHR, RABGEF1, TMEM50A, TMTC1, EGFLAM, ATP1B4, TRIM65

Weak evidence from HITS-CLIP, PMID 24906430 (2):
- BICD2 (BICD cargo adaptor 2)
- UBLCP1 (ubiquitin like domain containing CTD phosphatase 1)

Weak evidence from HITS-CLIP, PMID 28735896 (2):
LAD1 AMFR

Weak evidence from PAR-CLIP, PMID 20371350 (8):
- DNAH10OS (dynein axonemal heavy chain 10 opposite strand)
- PLAGL2 (PLAG1 like zinc finger 2)
- GCFC2 (GC-rich sequence DNA-binding factor 2)
- POLDIP2 (DNA polymerase delta interacting protein 2)
- GPRC5C (G protein-coupled receptor class C group 5 member C)
- DNAJC24 (DnaJ heat shock protein family (Hsp40) member C24)
- ARPC3 (actin related protein 2/3 complex subunit 3)
- EPM2AIP1 (EPM2A interacting protein 1)

Weak evidence from PAR-CLIP, PMID 21572407 (3):
- EXT1 (exostosin glycosyltransferase 1)
- RAB10 (RAB10, member RAS oncogene family)
- VMA21 (vacuolar ATPase assembly factor VMA21)

Weak evidence from PAR-CLIP, PMID 22012620 (5):
- ANTXR2 (ANTXR cell adhesion molecule 2)
- RAB32 (RAB32, member RAS oncogene family)
- TAFA3 (TAFA chemokine like family member 3)
- MCFD2 (multiple coagulation factor deficiency 2, ER cargo receptor complex subunit)
- SRD5A1 (steroid 5 alpha-reductase 1)

Weak evidence from PAR-CLIP, PMID 22100165 (3):
- CDH6 (cadherin 6)
- KLF7 (KLF transcription factor 7)
- RPL12 (ribosomal protein L12)

Weak evidence from PAR-CLIP, PMID 23446348 (10):
DNAJC8, IRAK3, KHSRP, LSG1, METTL14, NLRP9, SUMF2, TMEM167A, ZNF207, ZNF703

Weak evidence from PAR-CLIP, PMID 23592263 (71):
- DCAF8 (DDB1 and CUL4 associated factor 8)
- UST (uronyl 2-sulfotransferase)
- KLHDC8A (kelch domain containing 8A)
- XRCC6 (X-ray repair cross complementing 6)
- PMP22 (peripheral myelin protein 22)
- RARA (retinoic acid receptor alpha)
- CDC5L (cell division cycle 5 like)
- EFTUD2 (elongation factor Tu GTP binding domain containing 2)
- EFNA3 (ephrin A3)
- RPRM (reprimo, TP53 dependent G2 arrest mediator homolog)
- LIMD1 (LIM domain containing 1)
- ACADSB (acyl-CoA dehydrogenase short/branched chain)
- ONECUT3 (one cut homeobox 3)
- PITPNA (phosphatidylinositol transfer protein alpha)
- CES3 (carboxylesterase 3)
- PGM2L1 (phosphoglucomutase 2 like 1)
- RAB2B (RAB2B, member RAS oncogene family)
- PRICKLE1 (prickle planar cell polarity protein 1)
- KLK10 (kallikrein related peptidase 10)
- CDCP1 (CUB domain containing protein 1)
- GRK2 (G protein-coupled receptor kinase 2)
- ATAD5 (ATPase family AAA domain containing 5)
- MRPS27 (mitochondrial ribosomal protein S27)
- MIGA2 (mitoguardin 2)
- HOXC4 (homeobox C4)
- COLGALT1 (collagen beta(1-O)galactosyltransferase 1)
- VGLL4 (vestigial like family member 4)
- CIAPIN1 (cytokine induced apoptosis inhibitor 1)
- KCNK3 (potassium two pore domain channel subfamily K member 3)
- TOMM20 (translocase of outer mitochondrial membrane 20)
- NEGR1 (neuronal growth regulator 1)
- MRAS (muscle RAS oncogene homolog)
- TM6SF2 (transmembrane 6 superfamily member 2)
- CEP120 (centrosomal protein 120)
- WNK2 (WNK lysine deficient protein kinase 2)
- PHF12 (PHD finger protein 12)
- RFT1 (RFT1 glycolipid translocator homolog)
- TP53 (tumor protein p53)
- PLXND1 (plexin D1)
- CTDNEP1 (CTD nuclear envelope phosphatase 1)
- PGAM4 (phosphoglycerate mutase family member 4)
- PFKFB3 (6-phosphofructo-2-kinase/fructose-2,6-biphosphatase 3)
- FAM131B (family with sequence similarity 131 member B)
- ZER1 (zyg-11 related cell cycle regulator)
- PNPLA6 (patatin like domain 6, lysophospholipase)
- CYP2W1 (cytochrome P450 family 2 subfamily W member 1)
- PSMD11 (proteasome 26S subunit, non-ATPase 11)
- NACC1 (nucleus accumbens associated 1)
- COL5A1 (collagen type V alpha 1 chain)
- FBXL18 (F-box and leucine rich repeat protein 18)
- CRISPLD2 (cysteine rich secretory protein LCCL domain containing 2)
- SREK1IP1 (SREK1 interacting protein 1)
- PDE7B (phosphodiesterase 7B)
- RNASEH2B (ribonuclease H2 subunit B)
- CRLF3 (cytokine receptor like factor 3)
- FURIN (furin, paired basic amino acid cleaving enzyme)
- E2F3 (E2F transcription factor 3)
- PRR12 (proline rich 12)
- MYLIP (myosin regulatory light chain interacting protein)
- EPHB2 (EPH receptor B2)
- TNFRSF10B (TNF receptor superfamily member 10b)
- RHOA (ras homolog family member A)
- GNL1 (G protein nucleolar 1)
- LRRC20 (leucine rich repeat containing 20)
- TNFRSF10D (TNF receptor superfamily member 10d)
- REPIN1 (replication initiator 1)
- SLC11A1 (solute carrier family 11 member 1)
- YWHAE (tyrosine 3-monooxygenase/tryptophan 5-monooxygenase activation protein epsilon)
- PTP4A1 (protein tyrosine phosphatase 4A1)
- VPS39 (VPS39 subunit of HOPS complex)
- PPARA (peroxisome proliferator activated receptor alpha)

Weak evidence from PAR-CLIP, PMID 24398324 (2):
ZBTB22, E2F6

Weak evidence from PAR-CLIP, PMID 26701625 (60):
ABL1 ADGRL1 ADRM1 AGAP1 AHDC1 ALDOA ANKRD52 ASB6 BCL2L1 CAMTA2 CBX6 CDKN1A CRY2 CSK DBNDD1 DIAPH1 DUSP4 GIGYF1 GPRC5A HDGF HNRNPU HOXB6 HSP90AB1 IP6K1 KLC2
KLHDC10 KMT2D LIMK1 LNX2 MAPKAPK2 MLLT1 MYH9 NPLOC4 NRGN NUDT3 PGAM1 PHC2 PISD PLD3 PLK1 PLXNA1 POLR2E RAB1B RUSF1 SART3 SEC61A1 SELENON SETD1B SMCR8 SPRY4
SPSB1 SRD5A3 SUSD6 TFAP4 TGFBR3L TRAPPC10 TRIM28 UBTF YWHAZ ZNF251

Weak evidence from PAR-CLIP, PMID 27292025 (6):
IGSF8, GPRC5B, PRR5-ARHGAP8, BCL2L11, YPEL2, ATP5F1A

microRNA: hsa-miR-1233-5p
